sinapate ester biosynthesis

Organism: Arabidopsis thaliana
Source: AraCyc 15.0

Reactions in order:
1. 1-O-sinapoyl-β-D-glucose + choline => O-sinapoylcholine + D-glucopyranose (EC 2.3.1.91)
   enzyme: sinapoylglucose:choline-O-sinapoyltransferase, encoded by AT5G09640.1; evidence: experimental, PMID 11696189. Note: The sinapoylglucose:choline sinapoyltransferase (SCT) was isolated and characterized from Arabidopsis by means of a mutant, which accumulates sinapoylglucose in place of sinapoylcholine. However, the overall sinapate ester content in wildtype and mutant plants was nearly unchanged. The mutant phenotype was named sng2 (sinapoylglucose accumulator 2) reflecting the changed biochemical trait. The SNG2 gene was cloned using map-based and candidate gene approaches [PMID 11696189].   The enzyme was characterized as a serine carboxypeptidase-like (SCPL) protein. As such the enzyme unexpectedly acted not as hydrolase that uses proteins and peptides as substrate but it catalyzes the transesterification reaction for the formation of sinapoylcholine. The enzyme was partially purified and characterized from both Arabidopsis seeds and heterologous expressed proteins in E. coli. The recombinant protein was present in inclusion bodies and had to be isolated, denaturated and refolded for enzyme activity [PMID 11696189].  It was argued, that this enzyme is not obligatory for providing choline during the growth phase of Brassicacea seedlings as proposed by Strack. The obtained mutant sng2, devoid of sinapoylcholine, did not affect germination or seed development, indicating that sinapoylcholine may not be a required storage form for choline in Arabidopsis [PMID 11696189].
   follows step 3
2. H2O + O-sinapoylcholine => H+ + choline + sinapate (EC 3.1.1.49)
   enzyme: sinapine esterase, encoded by AT1G28640.1, AT1G28670.1, AT5G45910.1, AT2G27360.1, AT3G09930.1, AT1G28650.1, AT1G28600.1, AT1G28590.1, AT1G28570.1, AT3G48460.1, AT1G28610.2, AT1G28580.1, AT1G31550.2, AT1G28660.1; evidence: computational
3. UDP-α-D-glucose + sinapate => 1-O-sinapoyl-β-D-glucose + UDP (EC 2.4.1.120)
   enzyme: sinapate-1-glucosyltransferase, encoded by SGT1 (AT3G21560.1); Km sinapate 250 µM; evidence: experimental, PMID 11042211, 11042215, 12721858
4. 2 1-O-sinapoyl-β-D-glucose => 1,2-di-O-sinapoyl-β-D-glucose + D-glucopyranose (EC 2.3.1.103)
   enzyme: sinapoylglucose-sinapoylglucose O-sinapoyltransferase, encoded by AT5G36180.1, AT1G73300.1, AT3G12203.1, AT2G22920.2, AT1G73280.1, AT3G10450.1, AT2G23010.1, AT1G73270.1, AT1G73290.1, AT2G22990.3, AT1G73310.1, AT3G12220.1, AT2G22980.4, AT2G22960.1, AT2G22970.3, AT1G33540.1; evidence: computational
   enzyme: sinapoylglucose:sinapoylglucose sinapoylglucosetransferase, encoded by AT2G23010.2; evidence: author statement, computational, PMID 15908604. Note: In Arabidopsis some members of a gene family encoding 51 serine carboxypeptidase-like proteins (SCPL) have been found to diverge from the protein processing function comprising enzyme activities (acyltransferases) involved in the production of secondary metabolites such as sinapate esters [PMID 15908604]. Among them the functionally identified enzyme, sinapoylglucose:malate sinapoyltransferase (SMT) is clustered together with 4 more SCPL genes on chromosome 2. A mutant (sng1-6) has been used to dissect the enzymatic activities of this cluster. One of the genes (At2g23010) has been found to encode for the sinapoylglucose:sinapoylglucose sinapoyltransferase (SST) catalyzing the formation of 1,2,-disinapoylglucose and a second, not yet identified disinapoyl monosaccharide. The T-DNA knock-out mutant for At2g23010 did not prevent accumulation of 1,2-disinapoylglucose, suggesting that another gene of the cluster may also have the ability to synthesize 1,2-disinapoylglucose. However, the second activity producing the second disinapoyl monosaccharide seems to be a unique activity of the At2g23010 gene.
5. 1-O-sinapoyl-β-D-glucose + (S)-malate => sinapoyl-(S)-malate + D-glucopyranose (EC 2.3.1.92)
   enzyme: sinapoylglucose-malate O-sinapoyltransferase, encoded by AT2G23010.2, AT2G22960.1; evidence: computational
   enzyme: sinapoylglucose:malate sinapoyltransferase, encoded by AT2G22990.3; evidence: experimental, PMID 10948250, 11779811, 12012238. Note: Sreening of ethyl methanesulfonate (EMS) mutagenized Arabidopsis seedlings checked for altered sinapate ester biosynthesis identified a mutant accumulating sinaopylglucose instead of sinapoylmalate. The mutant was called sng1 (sinapoylglucose accumulator 1). As demonstrated for the sinapoylglucose:choline sinapoyltransferase (SNG2) the gene encoded a serine carboxypeptidase-like (SCPL) protein catalyzing a transesterification (formation of sinapoylmalate) instead of expressing a typical hydrolase activity. It has been suggested that SCPL proteins may function in a broad range of biochemical pathways expressing recruited enzymatical traits from ancestral catalysts of primary metabolism [PMID 10948250]. The sinapoylglucose:malate sinapoyltransferase (SMT) was shown not to cluster with the other enzymes (SCT, sinapine esterase) of the sinapate ester pathway. The sng1 deletion mutants did neither affect the functionality of those enzymes nor could any functional redundancy be detected.  At least five more genes affect the developmentally regulated sinapate ester biosynthesis in Arabidopsis as identified by screening of mutants with altered UV phenotype [PMID 11779811]. Among them four Reduced Epidermal Fluorescence (REF) loci that reduced leaf sinapoylmalate content and one Bright Trichomes 1 (BRT1) locus that leads to modest reductions in sinapate ester content but more notably elevates the levels of sinapate esters in certain trichomes.  Analysis of the SMT sequence [PMID 10948250] and research on isolated protoplasts indicated a vacuolar location. This assumption was confirmed by immunolocalization of the active SMT to the vacuole. However, the enzyme was processed as a precursor protein in the endoplasmatic reticulum and Golgi apparatus [PMID 12012238] before being transported to the vacuole.
   follows step 3

Genes (32): SCPL19, AT1G28640, ARAB-1, AT5G45910, AT2G27360, AT3G09930, AT1G28650, AT1G28600, AT1G28590, AT1G28570, AT3G48460, AT1G28610, AT1G28580, AT1G31550, AT1G28660, UGT84A2, scpl1, scpl2, scpl17, SCPL12, scpl3, SCPL7, SCPL9, scpl6, scpl5, SNG1, scpl4, scpl16, SCPL13, AT2G22960, SCPL11, scpl18

Identifier: PWY-3301
Pathway class: Cinnamate Biosynthesis
Linked pathways: sinapate -> ferulate and sinapate biosynthesis -> free phenylpropanoid acid biosynthesis
Evidence: experimental
References: PMID 8972602, 11080303, 8382030, 15053762, 9880351, 11080161, 0009618461

Summary:
General information: Sinapoylesters (sinapoylmalate, sinapoylcholine) have been found predominantly in the Brassicaceae family, where those esters are among the major soluble phenylpropanoid metabolites to be accumulated [PMID 8972602]. While the function of sinapoylcholine as such is not yet elucidated, sinapoylmalate has been found to act as an UV-B protectant in vegetative plant tissues [PMID 11080303].

It has been established that each of the sinapoyl esters are produced and utilized at different times in the course of the plant's development. During the germination of the seeds the formation of sinapoylglucose and sinapoylcholine prevails, which is reflected by the fact that most crucifer seeds are especially rich of sinapoylcholine (sinapine) [PMID 8382030]. The sinapine esterase hydrolyzes sinapine producing sinapate and choline which has been proposed to be needed for the biosynthesis of phosphatidylcholine (choline biosynthesis III) in the growing seedlings. In this development stage the seedlings use the released sinapate to produce sinapoylmalate via the intermediate sinapoylglucose [PMID 8972602] to increase UV-B tolerance. Sinapoylmalate is not produced under light limiting conditions, implicating that a light factor may be required for the final assembly of the compound [PMID 9880351]. This finding fits in the role and timed appearance of sinapoylmalate. Indeed, dark-grown seedlings contain considerably less sinapoylmalate and accumulate another sinapate ester, 1,2-disinapoylglucose instead. This has been discussed as a 'disproportionation' reaction to channel 1-sinapoylglucose towards diverse metabolic products in response to developmental circumstances.

It has been shown that the biosynthesis and deposition of sinapate esters takes place in the vacuole, whereas the energy rich compound sinapoylglucose is probably formed in the cytosol. Sinapoylmalate has also been found to be accumulated in the adaxial surface of the leaves, suggesting the possibility of a transportation step between biosynthesis and accumulation of sinapate esters [PMID 9880351].

Special information: The sinapate ester pathway is governed by five enzymes, which appear to be transcriptional regulated in response to seed and seedling development. It has been proposed that the transcriptional control of the glucosyltransferase and sinapoyltransferases link sinapate to the sinapate ester pathway in a coordinated manner [PMID 15053762]. However, how the sinapate ester pathway is actually regulated is still a matter of debate. Based on results with a mutant line of Arabidopsis thaliana with enhanced expression of the gene encoding cinnamate 4-hydroxylase (C4H) coinciding with a increased production of sinapate esters, the C4H was proposed to be the rate-limiting step of this pathway [PMID 11080161]. This enzyme catalyzes the first step in the phenylpropanoid acid biosynthetic sequence leading to sinapic acid, the direct precursor for the sinapate esters. This sequence is also involved in the biosynthesis of syringyl lignin, where the ferulate-5-hydroxylase (F5H) catalyzing the final step to sinapate, is considered as a rate-limiting step [PMID 0009618461]. Consequently, this enzyme was proposed to be regulatory for the sinapate ester biosynthesis as well. However, Ruegger and coworkers [PMID 9880351] could demonstrate that, while F5H is regulatory involved in the making of syringyl lignin its role in sinapate ester biosynthesis is different. The results of this work point out either a more upstream transcriptional regulation excluding the phenylpropanoid acid pathway or a regulation which may be posttranscriptional in nature. 

Sinapoylesters are considered as antinutritive compounds, contributing to bitter taste, forming complexes with proteins during oil refining, and overall diminishing the value of seeds for human purposes. Special attention within this area is given to the prime model plant Arabidopsis thaliana, where the pathway has already been investigated on the molecular level [PMID 15053762].
